MNXR163790: reaction in the MetaNetX namespace

Reaction: G13128 + dolichyl phosphate = G00146 + dolichyl beta-D-mannosyl phosphate
Not balanced or not checked.
Compounds:
- G13128 (MNXM1096732; keggG:G13128)
- dolichyl phosphate (MNXM1107957; chebi:16214), C25H45O4P, charge 0, SMILES CC(C)=CCC/C(C)=C/CC/C(C)=C/CC/C(C)=C\CCC(C)CCOP(=O)(O)O
- G00146 (MNXM6329; keggG:G00146)
- dolichyl beta-D-mannosyl phosphate (MNXM733595; chebi:17624), C31H55O9P, charge 0, SMILES CC(C)=CCC/C(C)=C/CC/C(C)=C/CC/C(C)=C\CCC(C)CCOP(=O)(O)O[C@@H]1O[C@H](CO)[C@@H](O)[C@H](O)[C@@H]1O
EC numbers: 2.4.1.-

The same reaction in each source database:
- KEGG R12350: G00146 + Dolichyl phosphate D-mannose <=> G13128 + Dolichyl phosphate
